Putrescine biosynthesis via agmatine pathway in Methanocaldococcus jannaschii (strain ATCC 43067 / DSM 2661 / JAL-1 / JCM 10045 / NBRC 100440) (Methanococcus jannaschii)

Class: Amine and polyamine biosynthesis

Sub-pathway: putrescine from agmatine
Step 1 of 1: Agmatinase, gene speB (MJ0309), UniProt Q57757, EC 3.5.3.11
  agmatine + H2O = urea + putrescine [RHEA:13929] PMID:22439800
  Cofactors: Fe(2+)
  Regulation: Inhibited by putrescine and by the substrate analog arginine. Inactive when the purified enzyme is incubated with dithiothreitol followed by excess iodoacetic acid or N-ethylmaleimide.
  Function: Catalyzes the formation of putrescine from agmatine.
  Evidence for the pathway: curator inference
